Participants:
- cytidine(48) in tRNA precursor: GENERIC:13806; reactive part CMP residue (CHEBI:82748, position 48)
- S-adenosyl-L-methionine [S-adenosyl-L-methionine zwitterion]: CHEBI:59789; formula C15H23N6O5S, charge 1; SMILES C[S+](CC[C@H]([NH3+])C(=O)[O-])C[C@H]1O[C@@H](n2cnc3c(N)ncnc32)[C@H](O)[C@@H]1O
- 5-methylcytidine(48) in tRNA precursor: GENERIC:13807; reactive part 5-methylcytidine 5'-phosphate residue (CHEBI:74483, position 48)
- S-adenosyl-L-homocysteine [S-adenosyl-L-homocysteine zwitterion]: CHEBI:57856; formula C14H20N6O5S, charge 0; SMILES Nc1ncnc2c1ncn2[C@@H]1O[C@H](CSCC[C@H]([NH3+])C(=O)[O-])[C@@H](O)[C@H]1O
- H(+) [hydron]: CHEBI:15378; formula H, charge 1; SMILES [H+]
Reaction SMILES (left to right): *O[C@H]1[C@@H](O)[C@H](N2C=CC(N)=NC2=O)O[C@@H]1COP(*)(=O)[O-].C[S+](CC[C@H]([NH3+])C(=O)[O-])C[C@H]1O[C@@H](N2C=NC3=C2N=CN=C3N)[C@H](O)[C@@H]1O>>*O[C@H]1[C@@H](O)[C@H](N2C=C(C)C(N)=NC2=O)O[C@@H]1COP(*)(=O)[O-].NC1=NC=NC2=C1N=CN2[C@@H]1O[C@H](CSCC[C@H]([NH3+])C(=O)[O-])[C@@H](O)[C@H]1O.[H+]
Status: approved, chemically balanced.

Enzymes curated in Swiss-Prot (2 proteins, 2 organisms):
- Methanocaldococcus jannaschii (strain ATCC 43067 / DSM 2661 / JAL-1 / JCM 10045 / NBRC 100440) (Methanococcus jannaschii): trm4, tRNA (cytosine(48)-C(5))-methyltransferase (Q60343; curator inference; PMID:20600111)
- Schizosaccharomyces pombe (strain 972 / ATCC 24843) (Fission yeast): trm4a, Multisite-specific tRNA:(cytosine-C(5))-methyltransferase trm4a (Q9HGQ2; physiological direction left-to-right; curator inference; PMID:23074192, PMID:30646830)

Literature: PMID:20600111

These participants make up RHEA:54136: cytidine(48) in tRNA precursor + S-adenosyl-L-methionine = 5-methylcytidine(48) in tRNA precursor + S-adenosyl-L-homocysteine + H(+)
Gene Ontology function: GO:0016428 tRNA (cytidine-N5)-methyltransferase activity
Specific form of: a cytidine in tRNA + S-adenosyl-L-methionine = a 5-methylcytidine in tRNA + S-adenosyl-L-homocysteine + H(+) (RHEA:61468)
